A human disease entry

Genes
  (SGD1) CEBPE (CCAAT enhancer binding protein epsilon)
  (SGD2) SMARCD2 (SWI/SNF related BAF chromatin remodeling complex subunit D2)

The disease described above: Neutrophil specific granule deficiency
KEGG disease H02024
Category: Primary immunodeficiency

Neutrophil-specific granule deficiency (SGD) is a rare disorder characterized by recurrent pyogenic infections, defective neutrophil chemotaxis and bactericidal activity, and lack of neutrophil secondary granule proteins. It has been linked to a defect in the transcription factor CCAAT/enhancer binding protein (CEBP) epsilon. Recently, loss-of-function mutations in SMARCD2 were identified from SGD patients. SMARCD2 is chromatin-remodeling factor, that interacts with CEBP epsilon.

Parent group
  Other phagocyte defects
  Disorders of innate immunity
  Primary immunodeficiency disease

Classification
  Human diseases > Immune system diseases > Primary immunodeficiency
  Human diseases in ICD-11 classification > 04 Diseases of the immune system > Primary immunodeficiencies > 4A00  Primary immunodeficiencies due to disorders of innate immunity

Cross-references
  ICD-11: 4A00.0Y
  ICD-10: D71
  MeSH: C562873
  OMIM: 245480 617475

References
  Lekstrom-Himes JA et al. Neutrophil-specific granule deficiency results from a novel mutation with loss of function of the transcription factor CCAAT/enhancer binding protein epsilon. J Exp Med 189:1847-52 (1999) PMID:10359588 [CEBPE]
  Witzel M et al. Chromatin-remodeling factor SMARCD2 regulates transcriptional networks controlling differentiation of neutrophil granulocytes. Nat Genet 49:742-752 (2017) PMID:28369036 [SMARCD2]
